Organism: Homo sapiens
Source: CollecTRI2
Regulator class: candidate transcription cofactor
Content: signed links from curated resources and from text mining of abstracts (ExTRI2); counts in brackets are statements of an increase or a decrease

Activated targets (2):
- KRAS (KRas proto-oncogene, GTPase): ExTRI2 (2 up, 0 down); PMID 34345014
- KCTD14 (potassium channel tetramerization domain containing 14): ExTRI2; PMID 25505846

Regulator: RNF141 (ring finger protein 141)
